MICAL2 (Homo sapiens): relations recorded in Comparative Toxicogenomics Database
This database curates links between chemicals and genes. Its gene-to-gene pairs are inferred by rule, often only because both genes are linked to the same chemical, so the cited papers may not show a direct effect.

MICAL2 has its expression controlled by NOG [PMID 27188386]; PPARA [PMID 19710929]; TGFB1 [PMID 30165855].
MICAL2 is affected by 17beta-estradiol [PMID 23019147, 26865669, 28711546, 30165855, 31614463]; 17beta-hydroxy-5alpha-androstan-3-one [PMID 29581250]; 2,3,7,8-tetrachlorodibenzodioxine [PMID 19933214, 22903824, 33387578]; 2-palmitoylglycerol [PMID 37199045]; 3,4-dichloroaniline [PMID 24172598]; CGP 52608 [PMID 28238834]; Lactic Acid [PMID 30851411]; aflatoxin B1 [PMID 22100608]; all-trans-retinoic acid [PMID 23724009]; benzo[a]pyrene [PMID 19770486, 21632981, 22316170, 26238291, 27901495, 30157460 and 1 more]; benzo[a]pyrene diol epoxide I [PMID 19150397, 26238291]; bis(2-ethylhexyl) phthalate [PMID 31163220]; bisphenol A [PMID 31601247]; cannabidiol [PMID 27714895]; carbamazepine [PMID 25979313]; cisplatin [PMID 27392435]; cobalt dichloride [PMID 19320972]; copper(II) sulfate [PMID 19549813]; cyclosporin A [PMID 25562108]; diethylstilbestrol [PMID 26865669]; disodium selenite [PMID 18175754]; diuron [PMID 24172598]; dorsomorphin [PMID 27188386]; doxorubicin [PMID 29803840]; estrone [PMID 26865669].
MICAL2 is affected by formaldehyde [PMID 20655997, 23649840]; fulvestrant [PMID 26865669, 31601247]; genistein [PMID 26865669]; hydrogen peroxide [PMID 20044591]; lead(0) [PMID 19921347]; menadione [PMID 20044591]; mestranol [PMID 26865669]; methyl methanesulfonate [PMID 23649840]; paracetamol [PMID 22230336, 29067470]; perfluorononanoic acid [PMID 32588087]; pirinixic acid [PMID 19710929]; progesterone [PMID 18070364, 23018184]; propanal [PMID 26079696]; raloxifene hydrochloride [PMID 26865669]; silicon dioxide [PMID 23806026]; sodium arsenite [PMID 28595984, 34032870]; sulforaphane [PMID 31838189]; sunitinib [PMID 31533062]; temozolomide [PMID 31758290]; triadimefon [PMID 26705709]; trichostatin A [PMID 28542535]; triclosan [PMID 30510588]; triphenyl phosphate [PMID 35776891]; tris(2-butoxyethyl) phosphate [PMID 29024780]; valproic acid [PMID 23179753, 24383497, 26272509, 27188386, 28001369].
MICAL2 is in a complex with RORA.